Curated chemical-gene interactions, Comparative Toxicogenomics Database
Organism: Rattus norvegicus

Interactions in context:
- [ATG5 protein co-treated with the compound] inhibits the reaction [VEGFA protein results in increased expression of ANGPT2 protein] (PMID 33549628)
- the compound inhibits the reaction [VEGFA protein results in increased expression of ANGPT2 mRNA] (PMID 33549628)
- the compound inhibits the reaction [VEGFA protein results in increased expression of ANGPT2 protein] (PMID 33549628)
- [KLF5 protein co-treated with the compound] inhibits the reaction [VEGFA protein results in increased expression of ANGPT2 protein] (PMID 33549628)
- the compound inhibits the reaction [VEGFA protein results in increased expression of ATG12 mRNA] (PMID 33549628)
- [ATG5 protein co-treated with the compound] inhibits the reaction [VEGFA protein results in increased expression of HIF1A protein] (PMID 33549628)
- [ATG5 protein co-treated with the compound] inhibits the reaction [VEGFA protein results in increased expression of PDGFBB protein] (PMID 33549628)
- ATG5 protein inhibits the reaction [the compound inhibits the reaction [VEGFA protein results in increased expression of KLF5 mRNA]] (PMID 33549628)
- ATG5 protein inhibits the reaction [the compound inhibits the reaction [VEGFA protein results in increased expression of KLF5 protein]] (PMID 33549628)
- the compound inhibits the reaction [VEGFA protein results in increased expression of ATG5 mRNA] (PMID 33549628)
- the compound inhibits the reaction [VEGFA protein results in increased expression of ATG7 protein] (PMID 33549628)
- the compound inhibits the reaction [VEGFA protein results in increased expression of BECN1 protein] (PMID 33549628)
- the compound inhibits the reaction [VEGFA protein results in increased expression of HIF1A mRNA] (PMID 33549628)
- the compound inhibits the reaction [VEGFA protein results in increased expression of HIF1A protein] (PMID 33549628)
- [KLF5 protein co-treated with the compound] inhibits the reaction [VEGFA protein results in increased expression of HIF1A protein] (PMID 33549628)
- the compound inhibits the reaction [VEGFA protein results in increased expression of KDR mRNA] (PMID 33549628)
- the compound inhibits the reaction [VEGFA protein results in increased expression of KDR protein] (PMID 33549628)
- [KLF5 protein co-treated with the compound] inhibits the reaction [VEGFA protein results in increased expression of KDR protein] (PMID 33549628)
- the compound inhibits the reaction [VEGFA protein results in increased expression of KLF5 mRNA] (PMID 33549628)
- the compound inhibits the reaction [VEGFA protein results in increased expression of KLF5 protein] (PMID 33549628)
- the compound promotes the reaction [SQSTM1 protein binds to KLF5 protein] (PMID 33549628)
- [KLF5 protein co-treated with the compound] inhibits the reaction [VEGFA protein results in increased expression of PDGFBB protein] (PMID 33549628)
- SQSTM1 protein affects the reaction [the compound inhibits the reaction [VEGFA protein results in increased expression of KLF5 mRNA]] (PMID 33549628)
- the compound inhibits the reaction [VEGFA protein results in increased expression of MAP1LC3B mRNA] (PMID 33549628)
- the compound inhibits the reaction [VEGFA protein results in decreased phosphorylation of MTOR protein] (PMID 33549628)
- the compound inhibits the reaction [VEGFA protein results in increased expression of PDGFBB mRNA] (PMID 33549628)
- the compound inhibits the reaction [VEGFA protein results in increased expression of PDGFBB protein] (PMID 33549628)
- [the compound co-treated with VEGFA protein] results in decreased phosphorylation of PRKAB1 protein (PMID 33549628)
- the compound inhibits the reaction [VEGFA protein results in decreased expression of SQSTM1 mRNA] (PMID 33549628)
- the compound inhibits the reaction [VEGFA protein results in decreased expression of SQSTM1 protein] (PMID 33549628)
- the compound inhibits the reaction [VEGFA protein results in increased phosphorylation of ULK1 protein] (PMID 33549628)

Effects on cell and tissue processes:
- the compound inhibits the reaction [VEGFA protein results in increased autolysosome], in Liver, Capillaries, Endothelial Cells (PMID 33549628)
- the compound inhibits the reaction [VEGFA protein results in increased autophagosome], in Liver, Capillaries, Endothelial Cells (PMID 33549628)
- ATG5 protein inhibits the reaction [the compound inhibits the reaction [VEGFA protein results in increased cell migration]], in Liver, Capillaries, Endothelial Cells (PMID 33549628)
- the compound inhibits the reaction [VEGFA protein results in increased cell migration], in Liver, Capillaries, Endothelial Cells (PMID 33549628)
- KLF5 protein inhibits the reaction [the compound inhibits the reaction [VEGFA protein results in increased cell migration]], in Liver, Capillaries, Endothelial Cells (PMID 33549628)
- [ATG5 protein co-treated with the compound] inhibits the reaction [VEGFA protein results in increased protein lipidation], in Liver, Capillaries, Endothelial Cells (PMID 33549628)
- the compound inhibits the reaction [VEGFA protein results in increased protein lipidation], in Liver, Capillaries, Endothelial Cells (PMID 33549628)
- ATG5 protein inhibits the reaction [the compound inhibits the reaction [VEGFA protein results in increased tube formation]], in Liver, Capillaries, Endothelial Cells (PMID 33549628)
- the compound inhibits the reaction [VEGFA protein results in increased tube formation], in Liver, Capillaries, Endothelial Cells (PMID 33549628)
- KLF5 protein inhibits the reaction [the compound inhibits the reaction [VEGFA protein results in increased tube formation]], in Liver, Capillaries, Endothelial Cells (PMID 33549628)

Compound: curcumol (MeSH C022801)
